Plcd3, phospholipase C, delta 3 (Mus musculus)

Lipid-related gene in the LIPID MAPS Proteome Database (LMP006585). Gene ID 72469. UniProt Q8K2J0.

Synonyms: 2610205J15Rik; mKIAA1964
Map Location: 11 E1 11 66.71 cM
EC Number: 3.1.4.11
Catalytic Activity: 1-phosphatidyl-1D-myo-inositol 4,5- bisphosphate + H(2)O = 1D-myo-inositol 1,4,5-trisphosphate + diacylglycerol.
Cofactor: Name=Ca(2+); Xref=ChEBI:CHEBI:29108; Evidence={ECO:0000250}; Note=Binds 3 Ca(2+) ions per subunit. Two of the Ca(2+) ions are bound to the C2 domain. {ECO:0000250};
Disruption Phenotype: Mice lacking Plcd1 and Plcd3 die between 11.5 and 13.5 dpc. They exhibit severe disruption of the normal labyrinth architecture in the placenta and decreased placental vascularization, as well as abnormal proliferation and apoptosis of trophoblasts in the labyrinth area. Furthermore, Plcd1 and Plcd3 double knockout embryos supplied with a normal placenta by the tetraploid aggregation method survive beyond 14.5 dpc, indicating that the embryonic lethality is caused by a defect in trophoblasts. {ECO:0000269 PubMed:16314520}.
Enzyme Regulation: Strongly activated by phosphatidic acid. Inhibited by phosphatidylethanolamine (PtdEtn), phosphatidylcholine (PtdCho), sphingomyelin and phosphatidylserine (PtdSer) (By similarity). {ECO:0000250}.
Function: Hydrolyzes the phosphatidylinositol 4,5-bisphosphate (PIP2) to generate 2 second messenger molecules diacylglycerol (DAG) and inositol 1,4,5-trisphosphate (IP3). DAG mediates the activation of protein kinase C (PKC), while IP3 releases Ca(2+) from intracellular stores. Essential for trophoblast and placental development. May participate in cytokinesis by hydrolyzing PIP2 at the cleavage furrow. {ECO:0000269 PubMed:16314520}.
Similarity: Contains 1 C2 domain. {ECO:0000255 PROSITE- ProRule:PRU00041}.
Similarity: Contains 1 PH domain. {ECO:0000305}.
Similarity: Contains 1 PI-PLC X-box domain. {ECO:0000255 PROSITE- ProRule:PRU00270}.
Similarity: Contains 1 PI-PLC Y-box domain. {ECO:0000255 PROSITE- ProRule:PRU00271}.
Similarity: Contains 3 EF-hand domains. {ECO:0000305}.
Subcellular Location: Membrane {ECO:0000250}; Peripheral membrane protein {ECO:0000250}. Cytoplasm {ECO:0000250}. Cleavage furrow. Note=Localizes at the cleavage furrow during cytokinesis.
KEGG pathways: Calcium signaling pathway; Inositol phosphate metabolism; Thyroid hormone signaling pathway
GO function: calcium ion binding (IEA); phosphatidylinositol phospholipase C activity (IEA); signal transducer activity (IEA)
GO process: angiogenesis (IGI); intracellular signal transduction (IEA); labyrinthine layer blood vessel development (IGI); lipid catabolic process (IEA); regulation of cell proliferation (IGI)
GO component: cytosol (IEA); membrane (IEA)
Domains: 1-phosphatidylinositol 4,5-bisphosphate phosphodiesterase delta-3; C2 domain; EF-hand domain pair; PLC-like phosphodiesterase, TIM beta/alpha-barrel domain; Phosphoinositide phospholipase C family; Phospholipase C, phosphatidylinositol-specific , X domain; Phospholipase C, phosphatidylinositol-specific, Y domain; Phospholipase C, phosphoinositol-specific, EF-hand-like; Pleckstrin homology domain; Pleckstrin homology-like domain